Acquired resistance to metformin in breast cancer cells triggers transcriptome reprogramming toward a degradome-related metastatic stem-like profile
Acquired resistance to metformin in breast cancer cells triggers transcriptome reprogramming toward a degradome-related metastatic stem-like profile. Cristina Oliveras-Ferraros, et al. Cell Cycle. 2014 Apr 1;13(7):1132-1144. PMC4013163, F3

Figure 3. Network analysis of genes under-expressed in MCF-7/MET-R cells that have acquired resistance to metformin. A data set containing the differentially downregulated genes (called the focus molecules = 366) between metformin-refractory MCF-7/MET-R cells and metformin-sensitive MCF-7 parental cells was overlaid onto a global molecular network developed from information contained in the Ingenuity Pathway (IPA) Knowledge Base. Networks of these focus molecules were then algorithmically generated based on their connectivity. The figure shows downregulated networks with the 5 highest IPA scores (a composite measure that indicates the statistically significance of the interconnection between the molecules depicted in the network). The focus molecules are colored according to the gene expression (fold-change). The nodes are displayed using various shapes that represent the functional class of the gene product. Edges with dashed lines indicate indirect interactions, while continuous lines represent direct interactions.

Possible Homo sapiens genes, matched automatically to the figure's text: RASA2, RASA1, SEMA3C, RASA3
